Reaction: acetoin + CoA + NAD(+) = NADH + acetyl-CoA + H(+) + acetaldehyde
Mass and charge balanced.
Compounds:
- acetoin (MNXM1092472; chebi:15688), C4H8O2, charge 0, SMILES CC(=O)C(C)O
- CoA (MNXM727276; chebi:57287), C21H32N7O16P3S, charge -4, SMILES CC(C)(COP(=O)([O-])OP(=O)([O-])OC[C@H]1O[C@@H](N2C=NC3=C2N=CN=C3N)[C@H](O)[C@@H]1OP(=O)([O-])[O-])[C@@H](O)C(=O)NCCC(=O)NCCS
- NAD(+) (MNXM8; chebi:57540), C21H26N7O14P2, charge -1, SMILES NC(=O)C1=CC=C[N+]([C@@H]2O[C@H](COP(=O)([O-])OP(=O)([O-])OC[C@H]3O[C@@H](N4C=NC5=C4N=CN=C5N)[C@H](O)[C@@H]3O)[C@@H](O)[C@H]2O)=C1
- NADH (MNXM10; chebi:57945), C21H27N7O14P2, charge -2, SMILES NC(=O)C1=CN([C@@H]2O[C@H](COP(=O)([O-])OP(=O)([O-])OC[C@H]3O[C@@H](N4C=NC5=C4N=CN=C5N)[C@H](O)[C@@H]3O)[C@@H](O)[C@H]2O)C=CC1
- acetyl-CoA (MNXM1104266; chebi:57288), C23H34N7O17P3S, charge -4, SMILES CC(=O)SCCNC(=O)CCNC(=O)[C@H](O)C(C)(C)COP(=O)([O-])OP(=O)([O-])OC[C@H]1O[C@@H](N2C=NC3=C2N=CN=C3N)[C@H](O)[C@@H]1OP(=O)([O-])[O-]
- H(+) (MNXM1; mnx:PROTON), H, charge 1, SMILES [H+]
- acetaldehyde (MNXM75; chebi:15343), C2H4O, charge 0, SMILES CC=O

The same reaction in each source database:
- KEGG: Acetoin + CoA + NAD+ <=> Acetaldehyde + Acetyl-CoA + NADH + H+
- MetaCyc: acetoin + coenzyme A + NAD+ => acetaldehyde + acetyl-CoA + NADH + H+
- Rhea: acetoin + NAD(+) + CoA = acetaldehyde + acetyl-CoA + NADH + H(+)

Names: acetyl-CoA:acetaldehyde acetyltransferase; acetoin dehydrogenase system
EC numbers: 2.3.1.190 (acetoin dehydrogenase system)
Source identifiers: KEGG R09524, MetaCyc RXN-9718, Rhea 27369
MetaNetX MNXR150553
